Caption: Enzymatic retrosynthesis planning by EnzRetro. (a) The deracemization of primary amines. (b) The production of n‐butanol. (c) The production of amorpha‐4,11‐diene. All enzymatic SSREdits are generated for retrosynthesis, while the pathways are presented in the forward direction, illustrating the sequential synthesis from the starting molecule to the final product
Paper: EnzRetro: Enzymatic Retrosynthetic Planning With Site‐Specific Reaction Edits Based on Sequence Generative Architecture. Yahui Cao, et al. Exploration (Beijing). 2026 Apr;6(2). PMC13094528, F7
Pathway figure: Enzymatic retrosynthesis planning by EnzRetro
